Pathway figure: Strategies to inhibit the VEGF signalling pathway
Paper: Antiangiogenic drugs in ovarian cancer. G C Kumaran, et al. Br J Cancer. 2009 Jan 13;100(1):1-7. PMC2634670, F1
Possible Homo sapiens genes, matched automatically to the figure's text: 100187907, PIGF, DLL4

Caption: Strategies to inhibit the VEGF signalling pathway. Neuropilins (NRs) can function as co-receptors for vascular endothelial growth factor receptor (VEGFR). VEGF Trap (decoy receptor), growth factor-binding domains of VEGFR-1 and -2 bound to Fc fragment of IgG, and tyrosine kinase inhibitors (TKIs) prevent phosphorylation of VEGFR in response to VEGF binding. Delta-like ligand-4 (DLL4) binds to the Notch receptor, which leads to the cleavage of the Notch intracellular domain (NCID). The cleaved NCID translocates to the nucleus leading to the transcription of notch target genes. Protein kinase C (PKC) family of kinases are downstream mediators of VEGFR signalling. PlGF=placental-like growth factor.
